Curated chemical-gene interactions, Comparative Toxicogenomics Database
Organism: Homo sapiens

Effects on cell and tissue processes:
- the compound affects cholesterol metabolic process, in Serum (PMID 22421054)

Compound: Cryptoxanthins (MeSH D065366)
